Pathway figure: Long-HER Study: Clinical and Molecular Analysis of Patients with HER2+ Advanced Breast Cancer Who Become Long-Term Survivors with Trastuzumab-Based Therapy
Paper: The Long-HER Study: Clinical and Molecular Analysis of Patients with HER2+ Advanced Breast Cancer Who Become Long-Term Survivors with Trastuzumab-Based Therapy. Angelo Gámez-Pozo, et al. PLoS One. 2014;9(10):e109611. PMC4203741, F5
Candidate Homo sapiens genes, from OCR of the figure and alias matching: PTEN, TSC2, TSC1, FKBP8, RHEB, LPA, PRKAA1, AGPAT1

Caption: Genes in blue are downregulated, genes in orange are upregulated, genes in red favour Akt/mTOR pathway activation and genes in green decrease Akt/mTOR pathway activation. Red signs are new disrupting elements identified. Green arrow indicates the step regulated by trastuzumab.
